MNXR196776: luteoforol oxygenase

Reaction: 2-oxoglutarate + 3-deoxyleucocyanidin + O2 = 2-(3,4-dihydroxyphenyl)-5-hydroxychromen-7-one + CO2 + succinate + 2 H2O
Mass and charge balanced.
Compounds:
- 2-oxoglutarate (MNXM1368744; chebi:16810), C5H4O5, charge -2, SMILES O=C([O-])CCC(=O)C(=O)[O-]
- 3-deoxyleucocyanidin (MNXM1371616; chebi:27686), C15H14O6, charge 0, SMILES OC1=CC2=C(C(O)=C1)C(O)C[C@@H](C1=CC(O)=C(O)C=C1)O2
- O2 (MNXM735438; chebi:15379), O2, charge 0, SMILES O=O
- 2-(3,4-dihydroxyphenyl)-5-hydroxychromen-7-one (MNXM1372570; chebi:182087), C15H10O5, charge 0, SMILES O=C1C=C(O)C2=CC=C(C3=CC(O)=C(O)C=C3)OC2=C1
- CO2 (MNXM13; chebi:16526), CO2, charge 0, SMILES O=C=O
- succinate (MNXM25; chebi:30031), C4H4O4, charge -2, SMILES O=C([O-])CCC(=O)[O-]
- H2O (WATER; mnx:WATER), H2O, charge 0, SMILES [H]O[H]

The same reaction in each source database:
- ModelSEED rxn47737 (luteoforol oxygenase): O2 + 2-Oxoglutarate + Luteoforol = 2 H2O + CO2 + Succinate + Luteolinidin
